MNXR95904: 5-aminopentanoate:2-oxoglutarate aminotransferase

Reaction: 2-oxoglutarate (MNXM1368744) + 5-aminopentanoate (MNXM792) = 5-oxopentanoate (MNXM1410) + L-glutamate (MNXM741173)
Mass and charge balanced.
Compounds:
- 2-oxoglutarate (MNXM1368744; chebi:16810), C5H4O5, charge -2, SMILES O=C([O-])CCC(=O)C(=O)[O-]
- 5-aminopentanoate (MNXM792; chebi:356010), C5H11NO2, charge 0, SMILES [NH3+]CCCCC(=O)[O-]
- 5-oxopentanoate (MNXM1410; chebi:16120), C5H7O3, charge -1, SMILES O=CCCCC(=O)[O-]
- L-glutamate (MNXM741173; chebi:29985), C5H8NO4, charge -1, SMILES [NH3+][C@@H](CCC(=O)[O-])C(=O)[O-]
EC numbers: 2.6.1.48 (5-aminovalerate transaminase)

The same reaction in each source database:
- BiGG APTNAT (5-aminopentanoate:2-oxoglutarate aminotransferase): L-Glutamate + 5-Oxopentanoate = 2-Oxoglutarate + 5-Aminopentanoate
- KEGG R02274 (5-aminopentanoate:2-oxoglutarate aminotransferase): 5-Aminopentanoate + 2-Oxoglutarate <=> 5-Oxopentanoate + L-Glutamate
- MetaCyc VAGL-RXN: 5-aminopentanoate + 2-oxoglutarate <=> L-glutamate + glutarate semialdehyde
- Rhea 10212: 5-aminopentanoate + 2-oxoglutarate = 5-oxopentanoate + L-glutamate
- ModelSEED rxn01631 (5-Aminopentanoate:2-oxoglutarate aminotransferase; 5-aminopentanoate:2-oxoglutarate aminotransferase; 5-aminovalerate aminotransferase; 5-aminovalerate transaminase; R02274; delta-aminovalerate aminotransferase; delta-aminovalerate transaminase): 2-Oxoglutarate + 5-Aminopentanoate = L-Glutamate + 5-Oxopentanoate
- VMH APTNAT: 2-Oxoglutarate + 5-Aminopentanoate => L-glutamate + 5-Oxopentanoate
